Organism: Homo sapiens
Source: CORUM
Purification: coimmunoprecipitation
Reference: PMID 9360995

Subunits (3):
- ITGA3 (integrin subunit alpha 3): Integrin alpha-3
- BSG (basigin (Ok blood group)): Basigin
- ITGB1 (integrin subunit beta 1): Integrin beta-1

Complex: ITGA3-ITGB1-BSG complex
The physical association between EMMPRIN (Basigin) and alpha3-beta1 may play a role in adhesion-induced matrix metalloproteinase production.
Synonyms: integrin complex
Functions: cell-matrix adhesion; regulation of matrix metallopeptidase secretion
